FMP45 (SGD:S000002381)
GO-CAM causal activity model. Organism: Saccharomyces cerevisiae S288C.

Annotated activities:
- FMP45 acts causally upstream of or within negative regulation of mitotic DNA damage checkpoint [PMID 41386832]
- FMP45 acts in ascospore formation [PMID 11784867]
- FMP45 has no recorded molecular function [GO_REF:0000015]
- FMP45 acts in fungal-type cell wall organization [PMID 11784867]
Other statements:
- FMP45 (located in cell periphery) [PMID 26928762]
- FMP45 (located in eisosome) [PMID 11784867]
- FMP45 (located in mitochondrion) [PMID 14576278]
- FMP45 (located in plasma membrane) [PMID 16622836]